Pathway: N(7)-methylguanine-tRNA biosynthesis
Organism: Synechococcus sp. (strain JA-3-3Ab) (Cyanobacteria bacterium Yellowstone A-Prime)

Class: tRNA modification

Member: tRNA (guanine-N(7)-)-methyltransferase, gene trmB (CYA_2671), UniProt Q2JRH1, EC 2.1.1.33
  guanosine(46) in tRNA + S-adenosyl-L-methionine = N(7)-methylguanosine(46) in tRNA + S-adenosyl-L-homocysteine [RHEA:42708]
  Evidence for the pathway: by sequence model
